pentose phosphate pathway (BRENDA pathway; reactions matched in BKMS-react)

- fructose-bisphosphatase (EC 3.1.3.11) [Homo sapiens FBP1, FBP2; Mus musculus Fbp1, Fbp2; Saccharomyces cerevisiae S288C FBP1; Escherichia coli K-12 fbp, yggF, glpX; Arabidopsis thaliana CFBP1, CYFBP; Bacillus subtilis subsp. subtilis str. 168 fbp, glpX]; sedoheptulose-bisphosphatase (EC 3.1.3.37) [Saccharomyces cerevisiae S288C SHB17; Arabidopsis thaliana At3g55800]: sedoheptulose 1,7-bisphosphate + H2O = sedoheptulose 7-phosphate + phosphate
   note: natural substrates
   ids: KEGG R01845; MetaCyc SEDOHEPTULOSE-BISPHOSPHATASE-RXN; SABIO-RK 1923; BRENDA BR15940
- glucose-6-phosphate 1-epimerase (EC 5.1.3.15) [Saccharomyces cerevisiae S288C YMR099C; Escherichia coli K-12 yeaD]; Aldose 1-epimerase (EC 5.1.3.3) [Homo sapiens GALM; Mus musculus Galm; Saccharomyces cerevisiae S288C GAL10; Escherichia coli K-12 galM; Bacillus subtilis subsp. subtilis str. 168 galM]; glucose-6-phosphate isomerase (EC 5.3.1.9) [Homo sapiens GPI; Mus musculus Gpi; Saccharomyces cerevisiae S288C PGI1; Escherichia coli K-12 pgi; Arabidopsis thaliana PGI1, PGIC; Bacillus subtilis subsp. subtilis str. 168 pgi]: alpha-D-glucose 6-phosphate = beta-D-glucose 6-phosphate
   note: natural substrates
   ids: KEGG R02739; MetaCyc GLUCOSE-6-PHOSPHATE-1-EPIMERASE-RXN; SABIO-RK 13; BRENDA BR190
- glucose-6-phosphate dehydrogenase [NAD(P)+] (EC 1.1.1.363) [Homo sapiens H6PD; Mus musculus H6pd]; glucose 1-dehydrogenase [NAD(P)+] (EC 1.1.1.47) [Homo sapiens H6PD; Mus musculus H6pd; Escherichia coli K-12 ygfF; Bacillus subtilis subsp. subtilis str. 168 ycdF, gdh]; glucose-6-phosphate dehydrogenase (NADP+) (EC 1.1.1.49) [Homo sapiens G6PD; Mus musculus G6pdx, G6pd2; Saccharomyces cerevisiae S288C ZWF1; Escherichia coli K-12 zwf; Arabidopsis thaliana G6PD1, G6PD2, G6PD3, G6PD5, G6PD6; Bacillus subtilis subsp. subtilis str. 168 zwf]: D-glucose 6-phosphate + NADP+ = 6-phospho-D-glucono-1,5-lactone + NADPH + H+
   note: natural substrates
   ids: KEGG R00835; MetaCyc GLU6PDEHYDROG-RXN,RXN-14819; SABIO-RK 1176,6509; BRENDA BR29312
- glucose-6-phosphate dehydrogenase [NAD(P)+] (EC 1.1.1.363) [Homo sapiens H6PD; Mus musculus H6pd]; glucose-6-phosphate dehydrogenase (NAD+) (EC 1.1.1.388); glucose 1-dehydrogenase [NAD(P)+] (EC 1.1.1.47) [Homo sapiens H6PD; Mus musculus H6pd; Escherichia coli K-12 ygfF; Bacillus subtilis subsp. subtilis str. 168 ycdF, gdh]; glucose-6-phosphate dehydrogenase (NADP+) (EC 1.1.1.49) [Homo sapiens G6PD; Mus musculus G6pdx, G6pd2; Saccharomyces cerevisiae S288C ZWF1; Escherichia coli K-12 zwf; Arabidopsis thaliana G6PD1, G6PD2, G6PD3, G6PD5, G6PD6; Bacillus subtilis subsp. subtilis str. 168 zwf]: D-glucose 6-phosphate + NAD+ = 6-phospho-D-glucono-1,5-lactone + NADH + H+
   note: natural substrates
   ids: MetaCyc RXN-14819_WOP,RXN-16652; SABIO-RK 7793,7796; BRENDA BR50596_WOP
- 3-hexulose-6-phosphate synthase (EC 4.1.2.43) [Bacillus subtilis subsp. subtilis str. 168 hxlA]: D-arabino-hex-3-ulose 6-phosphate = D-ribulose 5-phosphate + formaldehyde
   note: natural substrates
   ids: KEGG R05338; MetaCyc R10-RXN; SABIO-RK 561; BRENDA BR48972
- 6-phospho-3-hexuloisomerase (EC 5.3.1.27) [Bacillus subtilis subsp. subtilis str. 168 hxlB]: D-arabino-hex-3-ulose 6-phosphate = D-fructose 6-phosphate
   note: natural substrates
   ids: KEGG R05339; MetaCyc R12-RXN; SABIO-RK 560; BRENDA BR48975
- transketolase (EC 2.2.1.1) [Homo sapiens TKTL1, TKTL2, TKT; Mus musculus Tktl1, Tktl2, Tkt; Saccharomyces cerevisiae S288C TKL1, TKL2; Escherichia coli K-12 tktA, tktB; Arabidopsis thaliana TKL-1, TKL-2; Bacillus subtilis subsp. subtilis str. 168 tkt]; formaldehyde transketolase (EC 2.2.1.3): sedoheptulose 7-phosphate + D-glyceraldehyde 3-phosphate = D-ribose 5-phosphate + D-xylulose 5-phosphate
   note: TPP-dependent enzyme (see R06863+R06861); natural substrates
   ids: KEGG R01641; MetaCyc 1TRANSKETO-RXN; BRENDA BR43957,BS320211
- transketolase (EC 2.2.1.1) [Homo sapiens TKTL1, TKTL2, TKT; Mus musculus Tktl1, Tktl2, Tkt; Saccharomyces cerevisiae S288C TKL1, TKL2; Escherichia coli K-12 tktA, tktB; Arabidopsis thaliana TKL-1, TKL-2; Bacillus subtilis subsp. subtilis str. 168 tkt]; transaldolase (EC 2.2.1.2) [Homo sapiens TALDO1; Mus musculus Taldo1; Saccharomyces cerevisiae S288C TAL1, NQM1; Escherichia coli K-12 talA, talB; Bacillus subtilis subsp. subtilis str. 168 tal]: sedoheptulose 7-phosphate + D-glyceraldehyde 3-phosphate = D-erythrose 4-phosphate + D-fructose 6-phosphate
   note: natural substrates
   ids: KEGG R01827,R08575; MetaCyc TRANSALDOL-RXN; SABIO-RK 8744; BRENDA BR43958,BS409136
- 6-phosphogluconolactonase (EC 3.1.1.31) [Homo sapiens PGLS, H6PD; Mus musculus Pgls, H6pd; Saccharomyces cerevisiae S288C SOL3, SOL4; Escherichia coli K-12 pgl; Arabidopsis thaliana PGL1, PGL2, PGL3, PGL4, PGL5; Bacillus subtilis subsp. subtilis str. 168 pgl]: 6-phospho-D-glucono-1,5-lactone + H2O = 6-phospho-D-gluconate
   note: natural substrates
   ids: KEGG R02035; MetaCyc 6PGLUCONOLACT-RXN; SABIO-RK 109; BRENDA BR10654
- ribulose-phosphate 3-epimerase (EC 5.1.3.1) [Homo sapiens RPEL1, RPE; Mus musculus Rpe; Saccharomyces cerevisiae S288C RPE1; Escherichia coli K-12 rpe; Arabidopsis thaliana RPE; Bacillus subtilis subsp. subtilis str. 168 rpe]; D-erythrulose 4-phosphate isomerase (EC 5.3.1.34): D-ribulose 5-phosphate = D-xylulose 5-phosphate
   note: natural substrates
   ids: KEGG R01529; MetaCyc RIBULP3EPIM-RXN; SABIO-RK 62; BRENDA BR184
- ribose-5-phosphate isomerase (EC 5.3.1.6) [Homo sapiens RPIA; Mus musculus Rpia; Saccharomyces cerevisiae S288C RKI1; Escherichia coli K-12 rpiA, rpiB; Arabidopsis thaliana RPI1, RPI2, RPI3, RPI4]: D-Ribose 5-phosphate = D-ribulose 5-phosphate
   note: natural substrates
   ids: KEGG R01056; MetaCyc RIB5PISOM-RXN; BRENDA BR237
- transketolase (EC 2.2.1.1) [Homo sapiens TKTL1, TKTL2, TKT; Mus musculus Tktl1, Tktl2, Tkt; Saccharomyces cerevisiae S288C TKL1, TKL2; Escherichia coli K-12 tktA, tktB; Arabidopsis thaliana TKL-1, TKL-2; Bacillus subtilis subsp. subtilis str. 168 tkt]; formaldehyde transketolase (EC 2.2.1.3): D-xylulose 5-phosphate + D-erythrose 4-phosphate = D-fructose 6-phosphate + D-glyceraldehyde 3-phosphate
   note: natural substrates
   ids: KEGG R01067,R01830; MetaCyc 2TRANSKETO-RXN; SABIO-RK 1337; BRENDA BS320170,BS320221,BS434641
- phosphogluconate dehydrogenase [NAD(P)+-dependent, decarboxylating] (EC 1.1.1.351); phosphogluconate dehydrogenase (NADP+-dependent, decarboxylating) (EC 1.1.1.44) [Homo sapiens PGD; Mus musculus Pgd; Saccharomyces cerevisiae S288C GND1, GND2; Escherichia coli K-12 gnd; Arabidopsis thaliana PGD1, PGD2, PGD3; Bacillus subtilis subsp. subtilis str. 168 gndA]: 6-phospho-D-gluconate + NADP+ = D-ribulose 5-phosphate + CO2 + NADPH + H+
   note: NAD+ (see R10221); natural substrates
   ids: KEGG R01528; MetaCyc 6PGLUCONDEHYDROG-RXN,RXN-9952; SABIO-RK 108; BRENDA BR29307
- phosphogluconate dehydrogenase (NAD+-dependent, decarboxylating) (EC 1.1.1.343) [Bacillus subtilis subsp. subtilis str. 168 gntZ]; phosphogluconate dehydrogenase [NAD(P)+-dependent, decarboxylating] (EC 1.1.1.351); phosphogluconate dehydrogenase (NADP+-dependent, decarboxylating) (EC 1.1.1.44) [Homo sapiens PGD; Mus musculus Pgd; Saccharomyces cerevisiae S288C GND1, GND2; Escherichia coli K-12 gnd; Arabidopsis thaliana PGD1, PGD2, PGD3; Bacillus subtilis subsp. subtilis str. 168 gndA]: 6-phospho-D-gluconate + NAD+ = D-ribulose 5-phosphate + CO2 + NADH + H+
   note: natural substrates
   ids: MetaCyc 6PGLUCONDEHYDROG-RXN_WOP,RXN-3341; SABIO-RK 9789; BRENDA BR50378
Gene names in square brackets are Swiss-Prot proteins with that EC number.